Data on one enzyme class from the literature (BRENDA)
Natural substrates and products in Homo sapiens: albendazole + [reduced NADPH-hemoprotein reductase] + O2 -> 4'-hydroxyalbendazole + [oxidized NADPH-hemoprotein reductase] + H2O [Wu 2013]
Substrates and products in Homo sapiens: albendazole + [reduced NADPH-hemoprotein reductase] + O2 -> 4'-hydroxyalbendazole + [oxidized NADPH-hemoprotein reductase] + H2O [Lee 2018]; astemizole + [reduced NADPH-hemoprotein reductase] + O2 -> hydroxyastemizole + [oxidized NADPH-hemoprotein reductase] + H2O [Lee 2018]; ebastine + [reduced NADPH-hemoprotein reductase] + O2 -> hydroxyebastine + [oxidized NADPH-hemoprotein reductase] + H2O [Lee 2018]; terfenadine + [reduced NADPH-hemoprotein reductase] + O2 -> terfenadine alcohol + [oxidized NADPH-hemoprotein reductase] + H2O [Lee 2018]
Inhibitors (-) in Homo sapiens: danazol [Lee 2018]; hydroxyebastine [Lee 2018]; telmisartan [Lee 2018]; terfenadone [Lee 2018]
IC50 in Homo sapiens: 0.00015 mM for terfenadone (substrate astemizole, liver microsome, pH 7.4, 37°C) [Lee 2018]; 0.00031 mM for terfenadone (substrate albendazole, liver microsome, pH 7.4, 37°C) [Lee 2018]; 0.00195 mM for danazol (substrate ebastine, liver microsome, pH 7.4, 37°C) [Lee 2018]; 0.0021 mM for terfenadone (substrate terfenadine, liver microsome, pH 7.4, 37°C) [Lee 2018]; 0.00214 mM for danazol (substrate terfenadine, liver microsome, pH 7.4, 37°C) [Lee 2018]; 0.004 mM for hydroxyebastine (substrate terfenadine, liver microsome, pH 7.4, 37°C) [Lee 2018]; 0.00427 mM for terfenadone (substrate ebastine, liver microsome, pH 7.4, 37°C) [Lee 2018]; 0.00928 mM for hydroxyebastine (substrate astemizole, liver microsome, pH 7.4, 37°C) [Lee 2018]; 0.0111 mM for hydroxyebastine (substrate albendazole, liver microsome, pH 7.4, 37°C) [Lee 2018]; 0.0138 mM for danazol (substrate albendazole, liver microsome, pH 7.4, 37°C) [Lee 2018]; 0.0183 mM for danazol (substrate astemizole, liver microsome, pH 7.4, 37°C) [Lee 2018]; 0.0238 mM for telmisartan (substrate terfenadine, liver microsome, pH 7.4, 37°C) [Lee 2018]; 0.0472 mM for telmisartan (substrate albendazole, liver microsome, pH 7.4, 37°C) [Lee 2018]
Function in Homo sapiens: physiological function (albendazole hydroxylation correlates with CYP2J2 activity) [Wu 2013]
Localisation in Homo sapiens: microsome [Wu 2013]
Source tissue in Homo sapiens: liver [Wu 2013, Lee 2018]
Variants in Homo sapiens: G312R (natural genetic variant, almost complete loss of enzymatic activity. Loss of CO binding to the heme, molecular modelling predicts a spatial hindrance between heme and the bulky side chain of the R312 residue in G312R) [Lee 2018]; identification of 12 genetic variations from 93 Korean subjects [Lee 2018]; P351L (natural genetic variant, activity similar to wild-type) [Lee 2018]
Cloning in Homo sapiens: coexpression with NADPH-cytochrome P450 reductase in Sf9 cells [Lee 2018]

Enzyme: EC 1.14.14.74: albendazole monooxygenase (hydroxylating).
Synonyms: CYP2J2
Protein in Homo sapiens: CYP2J2 (P51589) [Wu 2013, Lee 2018]
Names used in Homo sapiens: CYP2J2 [Wu 2013, Lee 2018]

References:
[Wu 2013] Wu, Z.; Lee, D.; Joo, J.; Shin, J.; Kang, W.; Oh, S.; Lee, D.; Lee, S.; Yea, S.; Lee, H.; Lee, T.; Liu, K. CYP2J2 and CYP2C19 are the major enzymes responsible for metabolism of albendazole and fenbendazole in human liver microsomes and recombinant P450 assay systems (2013), Antimicrob. Agents Chemother., 57, 5448-5456 .
[Lee 2018] Lee, E.; Kim, J.H.; Shon, J.C.; Wu, Z.; Kim, H.J.; Gim, M.; Lee, T.; Liu, K.H. Terfenadone is a strong inhibitor of CYP2J2 present in the human liver and intestinal microsomes (2018), Drug Metab. Pharmacokinet., 33, 159-163 .